4(4-(5-nitro-furan-2-ylmethylene)-3,5-dioxo-pyrazolidin-1-yl)-benzoic acid ethyl ester
organism not stated, Comparative Toxicogenomics Database, MeSH C523934

Effects on cell and tissue processes:
- 4(4-(5-nitro-furan-2-ylmethylene)-3,5-dioxo-pyrazolidin-1-yl)-benzoic acid ethyl ester results in increased negative regulation of protein ubiquitination (PMID 32553709)
- [4(4-(5-nitro-furan-2-ylmethylene)-3,5-dioxo-pyrazolidin-1-yl)-benzoic acid ethyl ester results in increased negative regulation of protein ubiquitination] which results in decreased ubiquitin activating enzyme activity (PMID 32553709)
